Relations of Homo sapiens TAS2R20 in Comparative Toxicogenomics Database, through Pathway Commons
This database curates links between chemicals and genes. Its gene-to-gene pairs are inferred by rule, often only because both genes are linked to the same chemical, so the cited papers may not show a direct effect.

TAS2R20 is affected by CGP 52608 [PMID 28238834]; MeIQx [PMID 20816883]; aflatoxin B1 [PMID 22100608, 27153756]; bisphenol A [PMID 29275510]; cadmium atom [PMID 35301059]; hydrogen peroxide [PMID 34581912]; permethrin [PMID 37047231].
TAS2R20 is in a complex with RORA.